5-methyl-UTP + H2O = 5-methyl-UDP + phosphate + H(+)
Rhea reaction RHEA:65580

Left side:
- 5-methyl-UTP [TTP(4−)]: CHEBI:63527; formula C10H13N2O15P3, charge -4; SMILES Cc1cn([C@@H]2O[C@H](COP(=O)([O-])OP(=O)([O-])OP(=O)([O-])[O-])[C@@H](O)[C@H]2O)c(=O)[nH]c1=O
- H2O [water]: CHEBI:15377; formula H2O, charge 0; SMILES O
Right side:
- 5-methyl-UDP [TDP(3−)]: CHEBI:61417; formula C10H13N2O12P2, charge -3; SMILES Cc1cn([C@@H]2O[C@H](COP(=O)([O-])OP(=O)([O-])[O-])[C@@H](O)[C@H]2O)c(=O)[nH]c1=O
- phosphate [hydrogenphosphate]: CHEBI:43474; formula HO4P, charge -2; SMILES O=P([O-])([O-])O
- H(+) [hydron]: CHEBI:15378; formula H, charge 1; SMILES [H+]
Reaction SMILES (left to right): CC1=CN([C@@H]2O[C@H](COP(=O)([O-])OP(=O)([O-])OP(=O)([O-])[O-])[C@@H](O)[C@H]2O)C(=O)NC1=O.[H]O[H]>>CC1=CN([C@@H]2O[C@H](COP(=O)([O-])OP(=O)([O-])[O-])[C@@H](O)[C@H]2O)C(=O)NC1=O.O=P([O-])([O-])O.[H+]
Status: approved, chemically balanced.
Gene Ontology function: GO:0017111 ribonucleoside triphosphate phosphatase activity
Specific form of: a ribonucleoside 5'-triphosphate + H2O = a ribonucleoside 5'-diphosphate + phosphate + H(+) (RHEA:23680)

Enzymes curated in Swiss-Prot (5 proteins, 3 organisms):
- Homo sapiens (Human): NTPCR, Cancer-related nucleoside-triphosphatase (Q9BSD7; physiological direction left-to-right; experimental; PMID:17291528); ENTPD4, Ectonucleoside triphosphate diphosphohydrolase 4 (Q9Y227; physiological direction left-to-right; experimental; PMID:10858452)
- Bos taurus (Bovine): NTPCR, Cancer-related nucleoside-triphosphatase homolog (Q1LZ78; physiological direction left-to-right; by similarity)
- Mus musculus (Mouse): Ntpcr, Cancer-related nucleoside-triphosphatase homolog (Q9CQA9; physiological direction left-to-right; by similarity); Entpd4, Ectonucleoside triphosphate diphosphohydrolase 4 (Q9DBT4; physiological direction left-to-right; by similarity)

Literature: PMID:10858452
